One subsystem of Published model iMA945, a genome-scale metabolic model of an organism that the file does not name: 5 reactions.
The model file names no subsystems; reactions are grouped by the subsystem or pathway that their identifiers have in BiGG, VMH, KEGG or MetaCyc, so a group may be only a fragment of its pathway.

reaction | equation | compartment | EC | gene rule | PMID
Aminoacetone:oxygen oxidoreductase(deaminating)(flavin-containing) | aact + h2o + o2 => h2o2 + mthgxl + nh4 | cytoplasm | 1.4.3.21, 1.4.3.4, 1.4.3.6 | - | -
aldose reductase (methylglyoxal) | h + mthgxl + nadph => acetol + nadp | cytoplasm | 1.1.1, 1.1.1.- | - | -
glyoxalase III | h2o + mthgxl => h + lac-D | cytoplasm | 4.2.1.130 | - | -
lacaldehyde reductase (R-propane-1,2-diol forming) | h + lald-D + nadh <=> 12ppd-R + nad | cytoplasm | 1.1.1.77 | - | -
methylglyoxal synthase | dhap => mthgxl + pi | cytoplasm | 4.2.3.3 | - | -

Subsystem: Methylglyoxal Metabolism